URE2 (SGD:S000005173)
Organism: Saccharomyces cerevisiae S288C
Type: Gene Ontology causal activity model

Annotated activities:
- URE2 has glutathione peroxidase activity [direct assay: PMID 15371425]
- URE2 acts in negative regulation of transcription by RNA polymerase II (input GLN3) [mutant phenotype: PMID 10748041]
- URE2 acts in regulation of nitrogen utilization [physical interaction: PMID 8755910]
- URE2 acts in protein urmylation [mutant phenotype: PMID 14551258]
- URE2 acts in negative regulation of transcription by RNA polymerase II (input GAT1) [mutant phenotype: PMID 10799523]
- URE2 has phosphoprotein binding [direct assay: PMID 10604478]
Other statements:
- URE2 (located in cytoplasm) [direct assay: PMID 10748041]